Organism: Homo sapiens

Complexes listed under this subunit:
1. [this subunit] x2 [PDB; PDB:7k7t]

Subunit: MORC4